iHN637: Selenocompound metabolism
Organism: Clostridium ljungdahlii DSM 13528
1 reaction and 2 genes.

1. Selenophosphate synthase, EC 2.7.9.3
   ATP + H2O + Selenide -> AMP + Phosphate + Selenophosphate  (cytosol)
   Genes: CLJU_RS03675 or CLJU_RS13685

Genes: CLJU_RS03675, CLJU_RS13685